1,2,3,7,8-pentachlorodibenzofuran
Danio rerio, Comparative Toxicogenomics Database, MeSH C057584

1,2,3,7,8-pentachlorodibenzofuran results in increased expression of mRNA:
- cyp1a (PMID 11337868)
